makatoxin I
Rattus norvegicus, Comparative Toxicogenomics Database, MeSH C105338

Makatoxin I results in increased expression of mRNA:
- Nppb, Npr1 (PMID 27687165)

Makatoxin I results in increased expression of protein:
- Nppb, Npr1 (PMID 27687165)

Makatoxin I affects the activity of protein:
- Scn2a (PMID 19162162)

Effects on cell and tissue processes:
- makatoxin I results in increased behavioral response to chemical pain (PMID 27687165)
- NPPB protein inhibits the reaction [makatoxin I results in increased behavioral response to chemical pain] (PMID 27687165)
- makatoxin I results in increased positive regulation of mechanosensory behavior (PMID 27687165)
- NPPB protein inhibits the reaction [makatoxin I results in increased positive regulation of mechanosensory behavior] (PMID 27687165)
- makatoxin I results in increased thermosensory behavior (PMID 27687165)
- NPPB protein inhibits the reaction [makatoxin I results in increased thermosensory behavior] (PMID 27687165)
